Network pharmacology of rhubarb active ingredients-targets-acute pancreatitis: Genes linked to the neural active ligand-receptor pathway will align with rhubarb’s active ingredients and drug targets
Rhubarb enhances gastrointestinal motility via calcium-mediated intestinal acetylcholine release: a network pharmacology study. Zhiyong Wen, et al. Sci Rep. 2026;16(NA). PMC12982759, F3

Network pharmacology of rhubarb active ingredients-targets-acute pancreatitis: Genes linked to the neural active ligand-receptor pathway will align with rhubarb’s active ingredients and drug targets. An Excel file will create a pharmacological network connecting these elements with pathways and diseases

Text mining of the figure suggests these Homo sapiens genes: ADRB2, DRD1, HTR2A, CHRM1, CHRM3, PRKACA, NOS2, PRKCA, CHRM2
Text mining of the figure suggests these Mus musculus genes: Adrb2, Drd1, Htr2a, Chrm1, Chrm3, Prkaca, Nos2, Prkca, Chrm2
